Reaction: FADH2 + 2 ferroxamine = FAD + 2 desferrioxamine B + 2 Fe(2+)
Not balanced or not checked.
Compounds:
- FADH2 (MNXM1105762; chebi:58307), C27H33N9O15P2, charge -2, SMILES CC1=CC2=C(C=C1C)N(C[C@H](O)[C@H](O)[C@H](O)COP(=O)([O-])OP(=O)([O-])OC[C@H]1O[C@@H](N3C=NC4=C3N=CN=C4N)[C@H](O)[C@@H]1O)C1=C(N2)C(=O)NC(=O)N1
- ferroxamine (MNXM730516; metacycM:CPD0-2124), C25H45FeN6O8, charge 3, SMILES CC(=O)N1CCCCCNC(=O)CCC(=O)N2CCCCCNC(=O)CCC(=O)N(CCCCCN)O[Fe+3](O1)O2
- FAD (MNXM1364149; chebi:57692), C27H33N9O15P2, charge 0, SMILES CC1=CC2=C(C=C1C)N(C[C@H](O)[C@H](O)[C@H](O)COP(=O)(O)OP(=O)(O)OC[C@H]1O[C@@H](N3C=NC4=C3N=CN=C4N)[C@H](O)[C@@H]1O)C1=NC(=O)NC(=O)C1=N2
- desferrioxamine B (MNXM1364553; chebi:4356), C25H48N6O8, charge 0, SMILES CC(=O)N(O)CCCCCNC(=O)CCC(=O)N(O)CCCCCNC(=O)CCC(=O)N(O)CCCCCN
- Fe(2+) (MNXM1370983; chebi:29033), Fe, charge 2, SMILES [Fe+2]

The same reaction in each source database:
- ModelSEED: 4 H+ + FADH2 + 2 Ferroxamine = FAD + 2 Fe+2 + 2 ferroxamine minus Fe(3)

Names: ferroxamine reductase; FEOXAMR1

Source identifiers: ModelSEED rxn08511
MetaNetX MNXR152154
